DEK
Type: protein
Organism: Homo sapiens
Identifier: P35659
Protein name: Protein DEK

Curated causal relations that act on it:
- CSNK2A1 (Casein kinase II subunit alpha) up-regulates DEK by phosphorylation at Ser32 (MPGPREEsEEEEDED).
  Evidence (PMID 15199154; Homo sapiens): Dek is phosphorylated by the protein kinase ck2 in vitro and in vivo on ser32
  Evidence (PMID 16809543; Homo sapiens): Dek phosphorylated at serines 19 and 32. Dek and its phosphorylation are required for intron removal
- SPOP (Speckle-type POZ protein) destabilizes DEK by binding.
  Evidence (PMID 25278611; Homo sapiens, HEK-293 cell): Here, we analyzed changes in the ubiquitin landscape induced by prostate cancer-associated mutations of SPOP, an E3 ubiquitin ligase substrate-binding protein. SPOP mutants impaired ubiquitylation of a subset of proteins in a dominant-negative fashion. Of these, DEK and TRIM24 emerged as effector substrates consistently up-regulated by SPOP mutants. Up-regulation of DEK, TRIM24 and NCOA3 is a feature of prostate cancer SPOP mutations. This result aligns well with the observation that multiple ubiquitylated DEK lysine residues were detected in the initial proteome analysis (fig. S2E).
- GSK3B (Glycogen synthase kinase-3 beta) destabilizes DEK by phosphorylation at Thr67 (KKKVERLtMQVSSLQ).
  Evidence (PMID 21282377; Homo sapiens, HEK-293T cell): These data suggest that the E3 ligase SCFFbxw7-α degrades p-DEK in a GSK-3β–dependent manner.Therefore, the phosphorylation of DEK by GSK-3β is a crucial step to mediate Tpm RNA splicing.
- SCF-FBW7 (complex: SKP1, CUL1, FBXW7) destabilizes DEK by polyubiquitination.
  Evidence (PMID 21282377; Homo sapiens, HEK-293T cell): These data suggest that the E3 ligase SCFFbxw7-α degrades p-DEK in a GSK-3β–dependent manner.Therefore, the phosphorylation of DEK by GSK-3β is a crucial step to mediate Tpm RNA splicing.
- Cullin 3-RBX1-Skp1 (complex: RBX1, SKP1, CUL3) destabilizes DEK by ubiquitination at Lys371 (DFIKTTVkELIS), Lys57 (KSLIVEGkREKKKVE), Lys344 (NLEEVTMkQICKKVY), Lys349 (TMKQICKkVYENYPT), Lys284 (VKSANVKkADSSTTK), Lys137 (FSGFPFEkGSVQYKK), Lys331 (ELKETIKkLLASANL), Lys84 (PFTIAQGkGQKLCEI).
  Evidence (PMID 25278611; Homo sapiens, HEK-293 cell): Here, we analyzed changes in the ubiquitin landscape induced by prostate cancer-associated mutations of SPOP, an E3 ubiquitin ligase substrate-binding protein. SPOP mutants impaired ubiquitylation of a subset of proteins in a dominant-negative fashion. Of these, DEK and TRIM24 emerged as effector substrates consistently up-regulated by SPOP mutants. Up-regulation of DEK, TRIM24 and NCOA3 is a feature of prostate cancer SPOP mutations. This result aligns well with the observation that multiple ubiquitylated DEK lysine residues were detected in the initial proteome analysis (fig. S2E).